Caption: The interference of BH3‐mimetics with apoptotic and necrotic pathways. (A) BH3‐mimetics interfere with regular interaction between pro‐ and antiapoptotic BCL‐2 family proteins (BCL‐xL and BAK/BAX). This interference causes BAK/BAX oligomerization and induces MOMP formation, consequently triggering the apoptotic pathway through cytochrome c release. Furthermore, as depicted in the magnified image, antagonizing BCL‐xL by BH3‐mimetics may result in VDAC transition to open mode, resulting in the opening of MPTP and subsequent cytochrome c release, which further progresses cellular demise. (B) Gossypol, AT‐101, sabutoclax, and obatoclax act as pan‐BCL‐2 inhibitors suppressing all three prosurvival proteins of the BCL‐2 family, including BCL‐xL, BCL2, and MCL‐1. However, ABT‐737 and navitoclax cannot neutralize MCL‐1, whereas A1210477, S63845, and VU661013 only interact with MCL‐1, and in a similar way, venetoclax only binds to BCL‐2. As BCL‐2 proteins are also expressed on the endoplasmic reticulum, they play a critical role in Ca2+ hemostasis, where inhibition of these proteins by BH3‐mimetics induces Ca2+ influx (C). ANT, adenine nucleotide translocase, IP3R, inositol 3 phosphate receptor, MCL‐1, myeloid leukemia cell differentiation protein, MPTP, mitochondrial permeability transition pore, VDAC, voltage‐dependent anion channel
Paper: A Critical Review on BH3 Mimetic Drugs and the Treatment of Cancer‐Associated Thrombosis (CAT): A Proposed Design for a Drug Delivery System Capable of Simultaneously Targeting Tumor Cells and Activated Platelets. Mehran Ghasemzadeh, et al. Cancer Med. 2025 Sep;14(18). PMC12447360, F2
Pathway figure: Interference of BH3‐mimetics with apoptotic and necrotic pathways
